Possible Homo sapiens genes, matched automatically to the figure's text: PRKCZ, PRKCH, PRKCI, PRKCG, PPP1R14A, PRKCQ, PLD1, PRKCE, PRKCD, MYL9, RHOA, ROCK2, RASA1, PRKD3, PRKCA, PRKCB

Caption: Schematic representation of the major pathways involved in excitation-contraction, and relaxation coupling in GI smooth muscle. RhoA/ROCK may be activated either by G-protein coupled receptor activation or independent of it. The complex of RhoA.GDI.GDP usually reflects inactive state of RhoA. It transforms via RhoGEFs into an active RhoA.GDI.GTP complex formation. GEFs catalyze the exchange of GDP for GTP on RhoA. RhoGAP drives the reaction in the reverse direction. Activated RhoA/ROCK leads to the phosphorylation of MLC20, and subsequent contraction via these different pathways. First, there is inhibition of MLCP through its regulatory subunit MYPT1. Second, there is phosphorylation of CPI-17 and subsequent inhibition of MLCP via its catalytic subunit PP1c. Finally there is MLCK-like activity. Shown on the left side, RhoA/ROCK may either activate PKC directly or via PLD1/PA/DAG. There is growing evidence in different smooth muscle systems that PKC may lie upstream of RhoA/ROCK pathway (denoted by bidirectional arrow). In contrast with the multiple pathways for the phosphorylation of MLC20 as in the case of RhoA/ROCK, the major target for the PKC is CPI-17. Interestingly, phosphorylation of CPI-17 is not limited to RhoA/ROCK and PKC, but other kinases, such as ZIP kinase, and ILK can mediate this event.Green arrows and substrates indicate stimulation, red lines and substrates indicate inhibition.* = hypothetical sites of upregulation in the case to spontaneously tonic smooth muscle (e.g. sphincteric) or during the pathologically hypercontractility state of different GI smooth muscles. Conversely, these sites may be inherently downregulated in the case of phasic smooth muscle in the basal state or during the pathologically hypocontractility state; #, hypothetical sites of inherent downregulation of the tonic smooth muscle and upregulation of the phasic smooth muscle in the basal state.Abbreviations: ROCK, Rho kinase; Rho.GDI, guanine exchange dissociation inhibitor; Rho.GEF, GDT-GTP exchange factor; GAP, GTPase-activating protein; ZIPK, zipper-interacting kinase; ILK, integrin-linked kinase
Paper: RhoA/Rho-Kinase: Pathophysiological and Therapeutic Implications in Gastrointestinal Smooth Muscle Tone and Relaxation. SATISH RATTAN, et al. Gastroenterology. ;138(1):13-8.e1-3. PMC5599165, F1
Pathway figure: The major pathways involved in excitation-contraction, and relaxation coupling in GI smooth muscle
